NO3 transport in Streptomyces albus J1074
Subsystem of Salb-GEM, a genome-scale metabolic model of Streptomyces albus J1074. It holds 1 reaction.
The model file names no subsystems; reactions are grouped by the subsystem or pathway that their identifiers have in BiGG, VMH, KEGG or MetaCyc, so a group may be only a fragment of its pathway.

reaction | equation | compartment | EC | gene rule | PMID
nitrate transport via diffusion | Nitrate [extracellular] <-> Nitrate [cytoplasm] | several | - | - | -